MNXR206467: reaction in the MetaNetX namespace

Reaction: pitavastatin-M13 [side 1] = pitavastatin-M13 [side 2]
Mass and charge balanced. Transport between compartments.
Compounds:
- pitavastatin-M13 (MNXM1583022; vmhM:ptvstm13), C50H46CaF2N2O10, charge 0, SMILES O=C(O)CC(O)CC(O)C=CC1=C(C2CC2)N=C2C(O)=CC=CC2=C1C1=CC=C(F)C=C1.O=C([O-])CC(O)CC(O)C=CC1=C(C2CC2)N=C2C([O-])=CC=CC2=C1C1=CC=C(F)C=C1.[Ca+2]

The same reaction in each source database:
- VMH PTVSTM13itr: pitavastatin-M13 [endoplasmic reticulum] => pitavastatin-M13 [cytosol]
- VMH PTVSTM13te: pitavastatin-M13 [cytosol] => pitavastatin-M13 [extracellular]
